ibutamoren mesylate
Homo sapiens, Comparative Toxicogenomics Database, MeSH C094817

Effects on cell and tissue processes:
- ibutamoren mesylate results in decreased viral translation, in HEK293 Cells (PMID 31964466)
